Glutamine transporter in Arabidopsis thaliana
Subsystem of OptFlux repository model AraGEM, a genome-scale metabolic model of Arabidopsis thaliana. It holds 2 reactions.

reaction | equation | compartment | EC | gene rule | PMID
TCM22 | L-Glutamine_c [cytosol] <-> L-Glutamine_m [mitochondrion] | several | - | - | - Closed in the default model.
TCP27 | L-Glutamine_c [cytosol] <-> L-Glutamine_p [plastid] | several | - | - | - Closed in the default model.